Got1 (MGI:MGI:95791)
GO-CAM causal activity model. Organism: Mus musculus.

Annotated activities:
- Got1 has L-aspartate:2-oxoglutarate transaminase activity; occurs in adipocyte [PMID 17545671]
- Got1 has L-aspartate:2-oxoglutarate transaminase activity; occurs in liver [MGI:MGI:52934]
- Got1 has L-aspartate:2-oxoglutarate transaminase activity [PMID 7444718]
- Got1 has L-aspartate:2-oxoglutarate transaminase activity; occurs in heart [MGI:MGI:52934]
- Got1 acts causally upstream of or within oxaloacetate metabolic process [PMID 4193185]
- Got1 acts causally upstream of or within L-aspartate biosynthetic process [PMID 4193185]
- Got1 acts causally upstream of or within glycerol biosynthetic process (occurs in adipocyte) [PMID 17545671]
- Got1 acts causally upstream of or within Notch signaling pathway [PMID 25446530]
- Got1 acts causally upstream of or within fatty acid homeostasis [PMID 17545671]
- Got1 acts causally upstream of or within L-glutamate catabolic process [PMID 4193185]
- Got1 has phosphatidylserine decarboxylase activity; occurs in liver [PMID 3242498]
Other statements:
- Got1 (located in cytosol (part of heart)) [MGI:MGI:52934]
- Got1 (located in cytosol (part of liver)) [MGI:MGI:52934]
- Got1 (located in cytosol) [PMID 4193185]